Pathway figure: The central role of cIAP1 in NFKB signalling and programmed cell death
Paper: Distinct roles for the cellular inhibitors of apoptosis proteins 1 and 2. T E Graber, et al. Cell Death Dis. 2011 Mar;2(3):e135. PMC3101816, F1
Possible Homo sapiens genes, matched automatically to the figure's text: TRADD, TRAF2, CAP2, FADD

Caption: (a) The central role of cIAP1 in NF-κB signalling and programmed cell death. Binding of tumour necrosis factor alpha (TNF-α) to its plasma membrane receptor (TNFR) invokes assembly of TNF-α receptor associated death domain (TRADD), RIP1 kinase (RIP1), TNFR associated factor 2 or 5 (TRAF2/5), and cIAP1 or cIAP2 that together form TNFR Complex I. The E3 ubiquitin ligase activity of cIAP1 can act to buffer high levels of cIAP2 protein through K48-linked polyubiquitylation and degradation of cIAP2. cIAP1 has a critical role in activating the NF-κB pathway through K63-linked polyubiquitylation of RIP1 kinase and/or TRAF2 or 5. The propagation of the NF-κB signal into the nucleus induces expression of a number of pro-survival genes including cIAP2 and inducible nitric oxide synthetase (iNOS). The lack of cIAP1 ubiquitin ligase activity leads to receptor internalisation and the formation of death-inducing cytosolic complexes mediated by deubiquitylated RIP1. Specifically, the RIP1- and RIP3-containing Complex II can form to activate caspase 8, leading to cleavage and inactivation of RIP1 and RIP3 and the initiation of an apoptotic cascade. Alternatively, in the absence of caspase-8 or in a context where deubiquitylated RIP1 or RIP3 activity is high, the ‘necrosome' (complex III) can form, in which mutual and auto-phosphorylation of RIP1 and RIP3 (labelled ‘P' in this diagram) leads to propagation of necrotic signals and programmed necrotic cell death. Reactive oxygen species (ROS) are an important mediator of necroptosis and cIAP1 limits RIP1-dependent production of ROS through the mitochondrial electron transport chain. As RIP1 and RIP3 do not translocate to mitochondria in the absence of cIAP1, an unknown factor (labelled ‘X' in the diagram) must be responsible for increased mitochondrial redox activity. (b) cIAP1 mRNA sequence features and post-transcriptional regulatory nodes. A diagram of the capped (m7G) and polyadenylated cIAP1 mRNA illustrating the size (in kilobases, kb) and location of the 5′ and 3′ untranslated regions (UTRs). This diagram is not to scale. RNA binding proteins have been found to alter cIAP1 mRNA stability and translation. Specifically, ultraviolet radiation induces nucleocytoplasmic translocation of hnRNPA1 and binding to AU-rich elements in the 3′UTR, leading to decreased cIAP1 mRNA stability. An IRES that enhances translation of cIAP1 mRNA following endoplasmic reticulum (ER) stress is 150 bp long and is located proximal to the initiation codon (AUG) of the main open reading frame (ORF). An upstream ORF (uORF) whose CUG initiation codon bisects the IRES codes for a non-functional peptide of 21 amino acids and acts to repress cIAP1 mRNA translation under normal physiological conditions. Several RNA binding proteins or IRES trans-acting factors (ITAFs) have been implicated in the regulation of cIAP1 translation including p86 nuclear factors 90 and 45 (NF90 and NF45, respectively), insulin-like growth factor 2 binding protein 1 (IGF2BP1), and RNA helicase A (RHA)
